Reaction catalysed:
- pre-sodorifen diphosphate = sodorifen + diphosphate
Rhea reactions: pre-sodorifen diphosphate = sodorifen + diphosphate (RHEA:60124)
Cofactors recorded on its proteins: Mg(2+) (1)

Swiss-Prot proteins (1 in 1 organisms):
- Serratia plymuthica (strain 4Rx13): sodD (P0DYA3)

This is EC 4.2.3.205, sodorifen synthase.
Class: Lyases (EC 4.-.-.-) > Carbon-oxygen lyases (EC 4.2.-.-) > Acting on phosphates (EC 4.2.3.-)
Comments:
- The enzyme has been characterized from the bacterium Serratia plymuthica.
